MNXR162701: Sphingomyelin Synthase, Formation of Sm (D18:1/17:0)

Reaction: Ceramide (homo sapiens) + phosphatidylcholine(1+) = Diacylglycerol (homo sapiens) + Sm (D18:1/17:0), Sphingomyelin
Not balanced or not checked.
Compounds:
- Ceramide (homo sapiens) (MNXM1103817; biggM:crm_hs), C19H36NO3*, charge 0, SMILES [*]C(=O)N[C@@H](CO)[C@H](O)/C=C/CCCCCCCCCCCCC
- phosphatidylcholine(1+) (MNXM726687; chebi:49183), C10H19NO8P*2, charge 1, SMILES [*]C(=O)OCC(COP(=O)(O)OCC[N+](C)(C)C)OC([*])=O
- Diacylglycerol (homo sapiens) (MNXM738565; biggM:dag_hs), C47H68O5, charge 0, SMILES CCC=CC/C=C\C/C=C\C/C=C\C/C=C\CC=CCCC(=O)OC[C@H](CO)OC(=O)CC/C=C\C/C=C\C/C=C\C/C=C\C/C=C\C/C=C\CC
- Sm (D18:1/17:0), Sphingomyelin (MNXM744891; biggM:sphmyln18117_hs), C40H82N2O6P, charge 1, SMILES CCCCCCCCCCCCC/C=C/C(O)C(COP(=O)(O)OCC[N+](C)(C)C)NC(=O)CCCCCCCCCCCCCCCC

The same reaction in each source database:
- BiGG SMS5 (Sphingomyelin Synthase, Formation of Sm (D18:1/17:0)): Diacylglycerol (homo sapiens) + Sm (D18:1/17:0), Sphingomyelin = Ceramide (homo sapiens) + Phosphatidylcholine (homo sapiens)
